Possible Homo sapiens genes, matched automatically to the figure's text: MSLN, MUC16, EPHB2, MAPK1, MAPK3, CRK, MAPK14, AIMP2, GRAP2, AHSA1, POLDIP2, MAPK11, MAPK12, MAPK13, MMP7

Caption: The binding of MSLN to MUC16 present on the pancreatic cancer cell surface activates a p38 MAPK-dependent pathway, which in turn upregulates MMP-7 synthesis, resulting in increased invasive and migratory potentials. In the absence of MUC16 expression by pancreatic cancer cells, MSLN is capable of upregulating MMP-7 expression via activation of an ERK-dependent pathway.
Paper: Mesothelin Binding to CA125/MUC16 Promotes Pancreatic Cancer Cell Motility and Invasion via MMP-7 Activation. Shih-Hsun Chen, et al. Sci Rep. 2013;3:1870. PMC3660778, F8
Pathway figure: Mesothelin Binding to CA125/MUC16 Promotes Pancreatic Cancer Cell Motility and Invasion via MMP-7 Activation
